Botulinum Toxins, Type A
Mus musculus, Comparative Toxicogenomics Database, MeSH D019274

Botulinum Toxins, Type A results in increased expression of mRNA:
- Ccl17, Ccl20, Cd14, Csf2, Cxcl1, Cxcl2, Cxcl3, Cxcl5, Fosl1, Gadd45b, Il6, Lcn2, Relb, Tnf, Tnfaip3 (PMID 33529366)

Botulinum Toxins, Type A affects the expression of mRNA:
- Fbxo32 (PMID 21139329)

Botulinum Toxins, Type A results in increased cleavage of protein:
- Snap25 (PMID 26615023)

Interactions in context:
- Ouabain affects the reaction [Botulinum Toxins, Type A affects the expression of FBXO32 mRNA] (PMID 21139329)
- NOTCH1 results in decreased susceptibility to Botulinum Toxins, Type A (PMID 23884415)
- Botulinum Toxins, Type A results in increased cleavage of and results in decreased expression of SNAP25 protein (PMID 11181932)
- methylamine inhibits the reaction [Botulinum Toxins, Type A results in increased cleavage of SNAP25 protein] (PMID 11181932)
- N,N,N',N'-tetrakis(2-pyridylmethyl)ethylenediamine inhibits the reaction [Botulinum Toxins, Type A results in increased cleavage of SNAP25 protein] (PMID 11181932)
- Zinc affects the reaction [Botulinum Toxins, Type A results in increased cleavage of SNAP25 protein] (PMID 11181932)
- [methyl-beta-cyclodextrin results in decreased abundance of Cholesterol] promotes the reaction [SV2A protein binds to Botulinum Toxins, Type A] (PMID 28645175)
- [Ouabain co-treated with Botulinum Toxins, Type A] affects the expression of TRIM63 mRNA (PMID 21139329)

Effects on cell and tissue processes:
- Botulinum Toxins, Type A results in decreased acetylcholine secretion, neurotransmission, in Diaphragm, Motor Endplate (PMID 28645175)
- Botulinum Toxins, Type A analog results in decreased diaphragm contraction, in Diaphragm (PMID 28043867)
- Botulinum Toxins, Type A results in decreased diaphragm contraction, in Diaphragm (PMID 28043867)
- Botulinum Toxins, Type A analog results in decreased locomotion, in Leg, Muscle, Skeletal (PMID 28043867)
- Botulinum Toxins, Type A results in decreased locomotion, in Leg, Muscle, Skeletal (PMID 28043867)
- Botulinum Toxins, Type A results in increased positive regulation of acute inflammatory response, in Lung (PMID 33529366)
- Botulinum Toxins, Type A results in decreased spontaneous neurotransmitter secretion, in Mouse Embryonic Stem Cells, Neurons (PMID 26615023)
- Botulinum Toxins, Type A results in decreased spontaneous synaptic transmission, in Mouse Embryonic Stem Cells, Neurons (PMID 26615023)
